Precise regulation of Toll/interleukin‐1 receptor (TIR)/TIR‐type NLR (TNL) immune signaling across various levels
TIR innovations in plant immunity. Zhongshou Wu, et al. New Phytol. 2025 Jun 17;249(2). PMC12712434, F2

Precise regulation of Toll/interleukin‐1 receptor (TIR)/TIR‐type NLR (TNL) immune signaling across various levels. (1) The chromatin remodeling protein BAF60/SWP73A interacts with H3K9me2 to suppress TIR/TNL protein expression, while high expression of osmotically responsive genes 15 (HOS15) and histone deacetylase 9 (HDA9) reduce H3K9ac at TNL loci, impacting transcriptional control. (2) At the posttranscriptional level, alternative splicing and small RNAs can introduce stop codons or lead to mRNA degradation through RNA‐Induced Silencing Complex (RISC). (3) The translational repressor essential for poteXvirus accumulation 1 (EXA1) negatively impacts TIR/TNL peptide levels. (4) E3 ubiquitin ligases SNIPER1 and SNIPER2 facilitate protein degradation via the 26S proteasome pathway. (5) NRG1C competes with NRG1A for binding to the enhanced disease susceptibility 1 (EDS1)–senescence‐associated gene 101 (SAG101) complex. Solid arrows indicate stimulation, or single‐step conversions. Blunt‐ended arrow represents inhibition. This figure was created in BioRender (BioRender.com/ff4p1rq). NRG1, N required gene 1
